Notch1 signaling pathway and Notch1 inhibitors
Progress in research on childhood T-cell acute lymphocytic leukemia, Notch1 signaling pathway, and its inhibitors: A review. Zhong Fang-Fang, et al. Bosn J Basic Med Sci. 2021 Apr;21(2):136-144. PMC7982061, F2

Notch1 signaling pathway and Notch1 inhibitors. GSIs and mAbs against Notch receptors or ligands are the two major classes of Notch inhibitors. ADAM: A disintegrin and metalloproteases; TACE: Tumor necrosis factor-α-converting enzyme; DLL: Delta-like ligand; JAG: Jagged; MAML: Mastermind-like; NEC: Notch extracellular subunit; NTM: Notch transmembrane fragment; NEXT: Notch extracellular truncated; CSL: CBF1/suppressor of hairless, and longevity-assurance gene-1; GSIs: γ-secretase inhibitors; mAbs: Monoclonal antibodies.

Possible Homo sapiens genes, matched automatically to the figure's text: JAG2, JAG1, DLL4, DLL1, DLL3, ADAM10, FURIN, MYC, CCND3
Possible Mus musculus genes, matched automatically to the figure's text: Jag2, Jag1, Dll4, Dll1, Dll3, Adam10, Notch4, Notch2, Notch1, Notch3, Furin, Myc, Ccnd3, Csl
